iML1515: Nucleotide Salvage Pathway
Organism: Escherichia coli str. K-12 substr. MG1655
150 reactions and 99 genes.

reaction | equation | compartment | EC | gene rule | PMID
Nucleoside diphosphatase  GDP | GDP + H2O => GMP + H+ + Phosphate | cytosol | 3.6.1.6, 3.6.1.5, 3.6.1.42 | nudJ or yibQ | -
5'-nucleotidase (GMP) | GMP + H2O => Guanosine + Phosphate | cytosol | 3.1.3.5 | umpG or yrfG or yfdR or umpH | -
Purine-nucleoside phosphorylase (Guanosine) | Guanosine + Phosphate <=> Guanine + Alpha-D-Ribose 1-phosphate | cytosol | 2.4.2.15, 2.4.2.1 | xapA or deoD | -
Guanine deaminase | Guanine + H2O + H+ => Ammonium + Xanthine | cytosol | 3.5.4.3 | guaD | -
Xanthine phosphoribosyltransferase | 5-Phospho-alpha-D-ribose 1-diphosphate + Xanthine => Diphosphate + Xanthosine 5'-phosphate | cytosol | 2.4.2.8, 2.4.2.22 | gpt | -
5'-nucleotidase (XMP) | H2O + Xanthosine 5'-phosphate => Phosphate + Xanthosine | cytosol | 3.1.3.5 | umpG | -
Purine-nucleoside phosphorylase (Xanthosine) | Phosphate + Xanthosine <=> Alpha-D-Ribose 1-phosphate + Xanthine | cytosol | 2.4.2.1, 2.4.2.- | xapA | -
Pyrimidine-nucleoside phosphorylase (uracil) | Phosphate + Uridine <=> Alpha-D-Ribose 1-phosphate + Uracil | cytosol | 2.4.2.3, 2.4.2.2 | udp | -
Purine-nucleoside phosphorylase (Adenosine) | Adenosine + Phosphate <=> Adenine + Alpha-D-Ribose 1-phosphate | cytosol | 2.4.2.1 | deoD | -
Purine-nucleoside phosphorylase (Deoxyadenosine) | Deoxyadenosine + Phosphate <=> 2-Deoxy-D-ribose 1-phosphate + Adenine | cytosol | 2.4.2.1 | deoD | -
Deoxyuridine phosphorylase | Deoxyuridine + Phosphate <=> 2-Deoxy-D-ribose 1-phosphate + Uracil | cytosol | 2.4.2.3, 2.4.2.1, 2.4.2.4, 2.4.2.2 | deoA or deoD | -
Thymidine phosphorylase | Phosphate + Thymidine <=> 2-Deoxy-D-ribose 1-phosphate + Thymine | cytosol | 2.4.2.4, 2.4.2.2 | deoA | -
Purine-nucleoside phosphorylase (Deoxyinosine) | Deoxyinosine + Phosphate <=> 2-Deoxy-D-ribose 1-phosphate + Hypoxanthine | cytosol | 2.4.2.1, 2.4.2.4 | deoD or xapA | -
Purine-nucleoside phosphorylase (Deoxyguanosine) | Deoxyguanosine + Phosphate <=> 2-Deoxy-D-ribose 1-phosphate + Guanine | cytosol | 2.4.2.1, 2.4.2.4 | xapA or deoD | -
Guanine phosphoribosyltransferase | Guanine + 5-Phospho-alpha-D-ribose 1-diphosphate => GMP + Diphosphate | cytosol | 2.4.2.8, 2.4.2.7, 2.4.2.22 | hpt or gpt | -
Guanylate kinase (GMP:ATP) | ATP + GMP <=> ADP + GDP | cytosol | 2.7.4.8 | gmk | -
Hypoxanthine phosphoribosyltransferase (Hypoxanthine) | Hypoxanthine + 5-Phospho-alpha-D-ribose 1-diphosphate => IMP + Diphosphate | cytosol | 2.4.2.8 | gpt or hpt | -
5'-nucleotidase (IMP) | H2O + IMP => Inosine + Phosphate | cytosol | 3.1.3.5, 3.1.3.99 | umpG or yrfG | -
Purine-nucleoside phosphorylase (Inosine) | Inosine + Phosphate <=> Hypoxanthine + Alpha-D-Ribose 1-phosphate | cytosol | 2.4.2.15, 2.4.2.1 | xapA or deoD | -
Hypoxanthine dehydrogenase | H2O + Hypoxanthine + NAD+ => H+ + NADH + Xanthine | cytosol | 1.17.1.4 | xdhA and xdhB and xdhC | -
Xanthine dehydrogenase | H2O + NAD+ + Xanthine => H+ + NADH + Urate | cytosol | 1.17.1.4 | xdhA and xdhB and xdhC | -
Insosine kinase | ATP + Inosine => ADP + H+ + IMP | cytosol | 2.7.1.73 | gsk | -
Inosine hydrolase | H2O + Inosine => Hypoxanthine + D-Ribose | cytosol | 3.2.2.8, 3.2.2.2, 3.2.2.1 | rihC | -
Uracil phosphoribosyltransferase | 5-Phospho-alpha-D-ribose 1-diphosphate + Uracil => Diphosphate + UMP | cytosol | 2.4.2.9 | upp | -
5'-nucleotidase (UMP) | H2O + UMP => Phosphate + Uridine | cytosol | 3.1.3.5 | umpG or yjjG or umpH | -
Uridine kinase  ATPUridine | ATP + Uridine => ADP + H+ + UMP | cytosol | 2.7.1.48, 2.7.1.213 | udk | -
UMP kinase | ATP + UMP <=> ADP + UDP | cytosol | 2.7.4.4, 2.7.4.22, 2.7.4.14 | cmk or pyrH | -
Uridine kinase (GTP:Uridine) | GTP + Uridine => GDP + H+ + UMP | cytosol | 2.7.1.48 | udk | -
Dihydrouracil dehydrogenase (NAD) | 5,6-dihydrouracil + NAD+ <=> H+ + NADH + Uracil | cytosol | 1.3.1.1 | preA and preT | -
Pyrimidine oxygenase | H+ + NADH + O2 + Uracil => NAD+ + Ureidoacrylate peracid | cytosol | - | rutF and rutA | -
Peroxyureidoacrylate hydrolase | H2O + Ureidoacrylate peracid => Carbamate + H+ + Peroxyaminoacrylate | cytosol | 3.5.1.110 | rutB | -
Carbamate deaminase | Carbamate + 2 H+ => CO2 + Ammonium | cytosol | 4.2.1.104, 3.5.1.110 | none (spontaneous) | -
Peroxyaminoacrylate reductase | NADH + Peroxyaminoacrylate => 3-Aminoacrylate + H2O + NAD+ | cytosol | - | rutC | -
3-aminoacrylate hydrolase | 3-Aminoacrylate + H2O + H+ => Malonate semialdehyde + Ammonium | cytosol | 3.5.1.- | rutD | -
Malonic semialdehyde reductase | H+ + Malonate semialdehyde + NADPH => 3-Hydroxypropanoate + NADP+ | cytosol | 1.1.1.298, 1.1.1.- | rutE or ydfG | -
Adenine phosphoribosyltransferase | Adenine + 5-Phospho-alpha-D-ribose 1-diphosphate => AMP + Diphosphate | cytosol | 2.4.2.8, 2.4.2.7 | apt | -
Adenine deaminase | Adenine + H2O + H+ => Hypoxanthine + Ammonium | cytosol | 3.5.4.2 | adeD | -
Xanthosine hydrolase | H2O + Xanthosine => D-Ribose + Xanthine | cytosol | 3.2.2.1 | rihC | -
Guanosine kinase | ATP + Guanosine => ADP + GMP + H+ | cytosol | 2.7.1.73 | gsk | -
Nucleoside diphosphatase  UDP | H2O + UDP => H+ + Phosphate + UMP | cytosol | 3.6.1.6, 3.6.1.5, 3.1.3.2, 3.6.1.9 | yibQ | -
Nucleoside triphosphate pyrophosphorylase (gtp) | GTP + H2O => GMP + H+ + Diphosphate | cytosol | 3.6.1.8, 3.6.1.-, 3.6.1.9 | mutT or mazG | -
Nucleoside triphosphate tripolyhydrolase | GTP + H2O => Guanosine + Inorganic triphosphate | cytosol | - | dgt | -
Ribonucleoside-diphosphate reductase (ADP) | ADP + Reduced thioredoxin => DADP + H2O + Oxidized thioredoxin | cytosol | 1.17.4.1 | (trxC and (nrdA and nrdB)) or (trxA and (nrdA and nrdB)) | -
Nucleoside-diphosphate kinase (ATP:dADP) | ATP + DADP <=> ADP + DATP | cytosol | 2.7.4.6 | adk or ndk | -
DATP amine hydrolysis (spontaneous) | DATP + H2O + H+ => DITP(4-) + Ammonium | cytosol | - | none (spontaneous) | -
Nucleoside triphosphate pyrophosphorylase (ditp) | DITP(4-) + H2O => DIMP C10H12N4O7P + H+ + Diphosphate | cytosol | 3.6.1.66, 3.6.1.- | rdgB | -
5'-nucleotidase (dIMP) | DIMP C10H12N4O7P + H2O => Deoxyinosine + Phosphate | cytosol | - | umpG or yfbR or yrfG or yfdR | -
Nucleoside-triphosphatase (dITP) | DITP(4-) + H2O => DIDP; 2'-deoxyinosine-5'-diphosphate(3-) + H+ + Phosphate | cytosol | - | yjjX | -
Nucleoside triphosphate pyrophosphorylase (datp) | DATP + H2O => DAMP + H+ + Diphosphate | cytosol | 3.6.1.19, 3.6.1.9 | nudB or mazG | -
5'-nucleotidase (dAMP) | DAMP + H2O => Deoxyadenosine + Phosphate | cytosol | 3.1.3.5, 3.1.3.89 | umpG or yfbR or yfdR | -
Deoxyadenosine deaminase | Deoxyadenosine + H2O + H+ => Deoxyinosine + Ammonium | cytosol | 3.5.4.4 | add | -
Deoxyadenylate kinase | ATP + DAMP <=> ADP + DADP | cytosol | 2.7.4.11, 2.7.4.13, 2.7.4.3 | adk | -
Ribonucleoside-diphosphate reductase (UDP) | Reduced thioredoxin + UDP => DUDP + H2O + Oxidized thioredoxin | cytosol | 1.17.4.1 | (trxA and (nrdA and nrdB)) or ((nrdA and nrdB) and trxC) | -
Nucleoside-diphosphate kinase (ATP:dUDP) | ATP + DUDP <=> ADP + DUTP | cytosol | 2.7.4.6 | adk or ndk | -
DUTP diphosphatase | DUTP + H2O => DUMP + H+ + Diphosphate | cytosol | 3.6.1.-, 3.6.1.23, 3.6.1.9 | dut or nudI | -
Thymidylate synthase | DUMP + 5,10-Methylenetetrahydrofolate => 7,8-Dihydrofolate + DTMP | cytosol | 2.1.1.45 | thyA | -
5'-nucleotidase (dTMP) | DTMP + H2O => Phosphate + Thymidine | cytosol | 3.1.3.35, 3.1.3.89, 3.1.3.5 | umpG or yjjG or yfbR or yfdR | -
Thymidine kinase (ATP:thymidine) | ATP + Thymidine => ADP + DTMP + H+ | cytosol | 2.7.1.145, 2.7.1.21 | tdk | -
DTMP kinase | ATP + DTMP <=> ADP + DTDP | cytosol | 2.7.4.13, 2.7.4.12, 2.7.4.9 | tmk | -
Nucleoside-diphosphate kinase (ATP:dTDP) | ATP + DTDP <=> ADP + DTTP | cytosol | 2.7.4.6 | adk or ndk | -
Nucleoside triphosphate pyrophosphorylase (dttp) | DTTP + H2O => DTMP + H+ + Diphosphate | cytosol | 3.6.1.19, 3.6.1.9 | mazG or nudI or yhdE | -
RE2954 | DTDP + H+ + Phosphoenolpyruvate => DTTP + Pyruvate | cytosol | - | pykA | -
5'-nucleotidase (dUMP) | DUMP + H2O => Deoxyuridine + Phosphate | cytosol | 3.1.3.5, 3.1.3.89 | umpG or yjjG or yfbR or yfdR | -
Deoxyuridine kinase (ATP:Deoxyuridine) | ATP + Deoxyuridine => ADP + DUMP + H+ | cytosol | 2.7.1.145, 2.7.1.21 | tdk | -
5'-nucleotidase (CMP) | CMP + H2O => Cytidine + Phosphate | cytosol | 3.1.3.5, 3.1.3.91 | umpG or umpH | -
Cytidine kinase (GTP) | Cytidine + GTP => CMP + GDP + H+ | cytosol | 2.7.1.48, 2.7.1.213 | udk | -
ATP:cytidine 5'-phosphotransferase | ATP + Cytidine => ADP + CMP + H+ | cytosol | 2.7.1.48, 2.7.1.213 | udk | -
Cytidine deaminase | Cytidine + H2O + H+ => Ammonium + Uridine | cytosol | 3.5.4.5 | cdd | -
CMP nucleosidase | CMP + H2O => Cytosine + Alpha-D-Ribose 5-phosphate | cytosol | 3.2.2.10 | - | -
Cytosine deaminase | Cytosine + H2O + H+ => Ammonium + Uracil | cytosol | 3.5.4.1 | codA | -
5'-nucleotidase (AMP) | AMP + H2O => Adenosine + Phosphate | cytosol | 3.1.3.5 | umpG or yfdR or yrfG or umpH | -
Adenosine deaminase | Adenosine + H2O + H+ => Inosine + Ammonium | cytosol | 3.5.4.4 | add | -
Adenosine kinase | Adenosine + ATP => ADP + AMP + H+ | cytosol | 2.7.1.74, 2.7.1.20 | adk | -
Adenylate kinase | AMP + ATP <=> 2 ADP | cytosol | 2.7.4.3 | adk | -
Nucleoside-diphosphate kinase (ATP:UDP) | ATP + UDP <=> ADP + UTP | cytosol | 2.7.4.6 | adk or ndk | -
Nucleoside triphosphate pyrophosphorylase (utp) | H2O + UTP => H+ + Diphosphate + UMP | cytosol | 3.6.1.8, 3.6.1.9 | mazG or yhdE | -
Ribonucleoside-triphosphate reductase (UTP) (flavodoxin) | 2 Flavodoxin reduced + 2 H+ + UTP => DUTP + 2 Flavodoxin semi oxidized + H2O | cytosol | - | (fpr and fldA and nrdD and nrdG) or (fpr and fldB and nrdD and nrdG) or (fldA and nrdD) or (fldB and nrdD) | -
Nucleoside-diphosphate kinase (ATP:GDP) | ATP + GDP <=> ADP + GTP | cytosol | 2.7.4.6 | adk or ndk | -
ADPribose diphosphatase | ADPribose + H2O => AMP + 2 H+ + Alpha-D-Ribose 5-phosphate | cytosol | 3.6.1.13 | nudE or nudF | -
AMP nucleosidase | AMP + H2O => Adenine + Alpha-D-Ribose 5-phosphate | cytosol | 3.2.2.4 | amn | -
Nucleoside triphosphate pyrophosphorylase (atp) | ATP + H2O => AMP + H+ + Diphosphate | cytosol | 3.6.1.8, 3.6.1.9 | mazG or ycaO | -
Nicotinate-nucleotide adenylyltransferase | ATP + H+ + Nicotinate D-ribonucleotide <=> Deamino-NAD+ + Diphosphate | cytosol | 2.7.7.18, 2.7.7.1 | nadD | -
Ap5A hydrolase | P1,P5-Bis(5'-adenosyl) pentaphosphate + H2O => ADP + ATP + 2 H+ | cytosol | 3.6.1.61 | apaH | -
Adenylate cyclase | ATP => CAMP + Diphosphate | cytosol | 4.6.1.1 | cyaA | -
3',5'-cyclic-nucleotide phosphodiesterase | CAMP + H2O => AMP + H+ | cytosol | 3.1.4.53, 3.1.4.17 | dosP or cpdA | -
Nucleoside-triphosphatase (GTP) | GTP + H2O => GDP + H+ + Phosphate | cytosol | 3.6.1.5, 3.6.5.5, 3.6.1.15, 3.6.5.3, 3.6.5.1, 3.6.5.2, 3.6.5.6, 3.6.5.4 | rsgA or yjiA or hypB or argK or yeiR or selB or hflX | -
Adentylate kinase (GTP) | AMP + GTP <=> ADP + GDP | cytosol | 2.7.4.10, 2.7.4.4 | adk | -
Gp4G hydrolase | P1,P4-Bis(5'-guanosyl) tetraphosphate + H2O => 2 GDP + 2 H+ | cytosol | - | apaH | -
Nucleoside-triphosphatase (GTP) (periplasm) | GTP + H2O => GDP + H+ + Phosphate | periplasm | 3.6.1.5, 3.6.5.5, 3.6.1.15, 3.6.5.3, 3.6.5.1, 3.6.5.2, 3.6.5.6, 3.6.5.4 | appA | -
Cytidylate kinase (CMP) | ATP + CMP <=> ADP + CDP | cytosol | 2.7.4.25, 2.7.4.14 | cmk | -
CDP phosphohydrolase | CDP + H2O => CMP + H+ + Phosphate | cytosol | 3.6.1.6, 3.6.1.5 | yibQ | -
Ribonucleoside-diphosphate reductase (CDP) | CDP + Reduced thioredoxin => DCDP + H2O + Oxidized thioredoxin | cytosol | 1.17.4.1 | (trxA and (nrdA and nrdB)) or (trxC and (nrdA and nrdB)) | -
Nucleoside-diphosphate kinase (ATP:dCDP) | ATP + DCDP <=> ADP + DCTP | cytosol | 2.7.4.6 | adk or ndk | -
Nucleoside triphosphate pyrophosphorylase (dctp) | DCTP + H2O => DCMP + H+ + Diphosphate | cytosol | 3.6.1.9, 3.6.1.12, 3.6.1.65 | nudI or mazG or nudG | -
Cytidylate kinase (dCMP) | ATP + DCMP <=> ADP + DCDP | cytosol | 2.7.4.13, 2.7.4.14, 2.7.4.25 | cmk | -
5'-nucleotidase (dCMP) | DCMP + H2O => Deoxycytidine + Phosphate | cytosol | 3.1.3.5, 3.1.3.89 | umpG or yfbR or yfdR | -
Deoxycytidine deaminase | Deoxycytidine + H2O + H+ => Deoxyuridine + Ammonium | cytosol | 3.5.4.5 | cdd | -
DCTP deaminase | DCTP + H2O + H+ => DUTP + Ammonium | cytosol | 3.5.4.13 | dcd | -
Nucleoside-diphosphate kinase (ATP:CDP) | ATP + CDP <=> ADP + CTP | cytosol | 2.7.4.6 | ndk or adk | -
Nucleoside triphosphate pyrophosphorylase (ctp) | CTP + H2O => CMP + H+ + Diphosphate | cytosol | 3.6.1.8, 3.6.1.9, 3.6.1.65 | nudG or mazG | -
Nucleoside-triphosphatase (CTP) | CTP + H2O => CDP + H+ + Phosphate | cytosol | 3.6.1.5, 3.6.1.15 | rsgA | -
Ribonucleoside-diphosphate reductase (CDP) (glutaredoxin) | CDP + Glutaredoxin (reduced) => DCDP + Glutaredoxin (oxidized) + H2O | cytosol | - | (grxA and (nrdE and nrdF)) or ((nrdE and nrdF) and grxC) or ((nrdE and nrdF) and grxB) or ((nrdE and nrdF) and grxD) | -
Pyruvate kinase(4) | CDP + H+ + Phosphoenolpyruvate => CTP + Pyruvate | cytosol | 2.7.1.40 | pykA | -
Ribonucleoside-triphosphate reductase (CTP) (flavodoxin) | CTP + 2 Flavodoxin reduced + 2 H+ => DCTP + 2 Flavodoxin semi oxidized + H2O | cytosol | - | (fpr and fldA and nrdD and nrdG) or (fpr and fldB and nrdD and nrdG) or (fldB and nrdD) or (fldA and nrdD) | -
5'-nucleotidase (dGMP) | DGMP + H2O => Deoxyguanosine + Phosphate | periplasm | 3.1.3.5, 3.1.3.89 | aphA or ushA | -
Ribonucleoside-diphosphate reductase (UDP) (glutaredoxin) | Glutaredoxin (reduced) + UDP => DUDP + Glutaredoxin (oxidized) + H2O | cytosol | - | (grxA and (nrdE and nrdF)) or ((nrdE and nrdF) and grxC) or ((nrdE and nrdF) and grxD) or ((nrdE and nrdF) and grxB) | -
Ribonucleoside-diphosphate reductase (ADP) (glutaredoxin) | ADP + Glutaredoxin (reduced) => DADP + Glutaredoxin (oxidized) + H2O | cytosol | - | ((nrdE and nrdF) and grxB) or ((nrdE and nrdF) and grxC) or (grxA and (nrdE and nrdF)) or ((nrdE and nrdF) and grxD) | -
Ribonucleoside-diphosphate reductase (GDP) (glutaredoxin) | GDP + Glutaredoxin (reduced) => DGDP + Glutaredoxin (oxidized) + H2O | cytosol | - | (grxA and (nrdE and nrdF)) or ((nrdE and nrdF) and grxB) or ((nrdE and nrdF) and grxD) or ((nrdE and nrdF) and grxC) | -
Nucleoside-diphosphate kinase (ATP:dGDP) | ATP + DGDP <=> ADP + DGTP | cytosol | 2.7.4.6 | adk or ndk | -
Nucleoside triphosphate pyrophosphorylase (dgtp) | DGTP + H2O => DGMP + H+ + Diphosphate | cytosol | 3.6.1.-, 3.6.1.19, 3.6.1.9 | mutT or mazG | -
Deoxyguanylate kinase (dGMP:ATP) | ATP + DGMP <=> ADP + DGDP | cytosol | 2.7.4.13, 2.7.4.12, 2.7.4.8 | gmk | -
5'-nucleotidase (dGMP) | DGMP + H2O => Deoxyguanosine + Phosphate | cytosol | 3.1.3.5, 3.1.3.89 | umpG or yfbR or yrfG or yfdR | -
Nucleoside triphosphate tripolyhydrolase | DGTP + H2O => Deoxyguanosine + Inorganic triphosphate | cytosol | 3.1.5.1 | dgt | -
Guanylate cyclase | GTP => 3',5'-Cyclic GMP + Diphosphate | cytosol | 4.6.1.2, 4.6.1.1 | - | -
3',5'-cyclic-nucleotide phosphodiesterase | 3',5'-Cyclic GMP + H2O => GMP + H+ | cytosol | 3.1.4.35, 3.1.4.17 | dosP | -
2',3'-cyclic-nucleotide phosphodiesterase (UMP) (periplasm) | 2',3'-Cyclic UMP + H2O => 3 UMP + H+ | periplasm | 3.1.4.16 | cpdB | -
3'-nucleotidase (UMP) (periplasm) | 3 UMP + H2O => Phosphate + Uridine | periplasm | 3.1.3.6 | cpdB or phoA | -
2',3'-cyclic-nucleotide phosphodiesterase (CMP) (periplasm) | 2',3'-Cyclic CMP + H2O => 3 CMP + H+ | periplasm | 3.1.4.16 | cpdB | -
3'-nucleotidase (CMP) (periplasm) | 3 CMP + H2O => Cytidine + Phosphate | periplasm | 3.1.3.6 | cpdB or phoA or phoA | -
2',3'-cyclic-nucleotide phosphodiesterase (GMP) (periplasm) | 2',3'-Cyclic GMP + H2O => Guanosine 3 phosphate + H+ | periplasm | 3.1.4.16 | cpdB | -
3'-nucleotidase (GMP) (periplasm) | Guanosine 3 phosphate + H2O => Guanosine + Phosphate | periplasm | 3.1.3.6 | cpdB or phoA | -
ATP amine hydrolysis (spontaneous) | ATP + H2O + H+ => ITP + Ammonium | cytosol | 3.5.4.17, 3.5.4.18 | none (spontaneous) | -
Adentylate kinase (ITP) | AMP + ITP <=> ADP + IDP | cytosol | - | adk | -
Nucleoside triphosphate pyrophosphorylase (itp) | H2O + ITP => H+ + IMP + Diphosphate | cytosol | 3.6.1.8, 3.6.1.-, 3.6.1.9 | rdgB | -
Nucleoside-triphosphatase (ITP) | H2O + ITP => H+ + IDP + Phosphate | cytosol | 3.6.1.5 | rsgA or yjjX | -
GTP amine hydrolysis (spontaneous) | GTP + H2O + H+ => Ammonium + XTP | cytosol | - | none (spontaneous) | -
Nucleoside triphosphate pyrophosphorylase (xtp) | H2O + XTP => H+ + Diphosphate + Xanthosine 5'-phosphate | cytosol | 3.6.1.66, 3.6.1.- | rdgB | -
Nucleoside-triphosphatase (XTP) | H2O + XTP => H+ + Phosphate + XDP | cytosol | 3.6.1 | yjjX | -
5'-nucleotidase (XMP) | H2O + Xanthosine 5'-phosphate => Phosphate + Xanthosine | periplasm | 3.1.3.5 | aphA or ushA | -
5'-nucleotidase (dUMP) | DUMP + H2O => Deoxyuridine + Phosphate | periplasm | 3.1.3.5, 3.1.3.89 | ushA or aphA | -
5'-nucleotidase (UMP) | H2O + UMP => Phosphate + Uridine | periplasm | 3.1.3.5 | aphA or ushA or phoA | -
5'-nucleotidase (dCMP) | DCMP + H2O => Deoxycytidine + Phosphate | periplasm | 3.1.3.5, 3.1.3.89 | ushA or aphA | -
5'-nucleotidase (CMP) | CMP + H2O => Cytidine + Phosphate | periplasm | 3.1.3.5, 3.1.3.91 | ushA or aphA or phoA | -
5'-nucleotidase (dTMP) | DTMP + H2O => Phosphate + Thymidine | periplasm | 3.1.3.35, 3.1.3.89, 3.1.3.5 | aphA or ushA | -
5'-nucleotidase (dAMP) | DAMP + H2O => Deoxyadenosine + Phosphate | periplasm | 3.1.3.5, 3.1.3.89 | ushA or aphA | -
5'-nucleotidase (AMP) | AMP + H2O => Adenosine + Phosphate | periplasm | 3.1.3.5 | ushA or aphA or phoA | -
5'-nucleotidase (GMP) | GMP + H2O => Guanosine + Phosphate | periplasm | 3.1.3.5 | ushA or aphA or phoA | -
5'-nucleotidase (dIMP) (periplasm) | DIMP C10H12N4O7P + H2O => Deoxyinosine + Phosphate | periplasm | - | ushA or aphA | -
2',3'-cyclic-nucleotide phosphodiesterase (AMP) (periplasm) | 2',3'-Cyclic AMP + H2O => 3 AMP + H+ | periplasm | 3.1.4.16 | cpdB | -
3'-nucleotidase (AMP) (periplasm) | 3 AMP + H2O => Adenosine + Phosphate | periplasm | 3.1.3.6 | cpdB or phoA | -
Ribonucleoside-diphosphate reductase (GDP) | GDP + Reduced thioredoxin => DGDP + H2O + Oxidized thioredoxin | cytosol | 1.17.4.1 | (trxA and (nrdA and nrdB)) or (trxC and (nrdA and nrdB)) | -
5'-nucleotidase (IMP) | H2O + IMP => Inosine + Phosphate | periplasm | 3.1.3.5, 3.1.3.99 | ushA or aphA | -
Diguanylate cyclase | 2 GTP => Cyclic diguanosine monophosphate + 2 Diphosphate | cytosol | - | dgcM or dgcP or dgcZ or dgcT or dosC | -
Linear diguanylate phosphodiesterase | 5-Phosphoguanylyl(3->5)guanosine + H2O => 2 GMP + H+ | cytosol | - | pdeR | -
Ribonucleoside-triphosphate reductase (ATP) (flavodoxin) | ATP + 2 Flavodoxin reduced + 2 H+ => DATP + 2 Flavodoxin semi oxidized + H2O | cytosol | - | (fpr and fldA and nrdD and nrdG) or (fpr and fldB and nrdD and nrdG) or (fldA and nrdD) or (fldB and nrdD) | -
Ribonucleoside-triphosphate reductase (GTP) (flavodoxin) | 2 Flavodoxin reduced + GTP + 2 H+ => DGTP + 2 Flavodoxin semi oxidized + H2O | cytosol | - | (fpr and fldB and nrdD and nrdG) or (fldB and nrdD) or (fpr and fldA and nrdD and nrdG) or (fldA and nrdD) | -
Ap4A synthetase | 2 ATP + H+ => P1,P4-Bis(5'-adenosyl) tetraphosphate + Diphosphate | cytosol | 2.7.7 | lysU | -
Ap4A hydrolase | P1,P4-Bis(5'-adenosyl) tetraphosphate + H2O => 2 ADP + 2 H+ | cytosol | 3.6.1.41 | apaH | -
Pyruvate kinase(2) | H+ + Phosphoenolpyruvate + UDP => Pyruvate + UTP | cytosol | 2.7.1.40 | pykA | -
Pyruvate kinase(3) | GDP + H+ + Phosphoenolpyruvate => GTP + Pyruvate | cytosol | 2.7.1.40 | pykA | -